Text mining of the figure suggests these Homo sapiens genes: LAT, BLNK, SYK, BCR, TRAF6, XIAP, TRADD, TRAF2, LBP, 100187907, MT-CO2, TRAF3, LTA, LTB, FAS, DAXX, MAX, ECSIT, NLK, AN

Caption: Pathway analysis of the differentially expressed profiles. Pathway analysis is a functional analysis in which genes are mapped to KEGG pathways. The p-value (EASE-score, Fisher-P value or Hypergeometric-P value) denotes the significance of the pathway correlated to the conditions, where the lower the p-value, the more significant the pathway. (The recommend p-value cut-off is 0.05.) The ‘NF-κB’ (A) and “MAPK” (B) signaling pathways show modulation in tumor signatures and are associated with chemoresistance of osteosarcoma. The genes labeled “yellow” that were differentially expressed between MG63/DXR and MG63 cells were involved in the “NF-κB” and “MAPK” signaling pathways.
Paper: Long noncoding RNA expression profiles of the doxorubicin-resistant human osteosarcoma cell line MG63/DXR and its parental cell line MG63 as ascertained by microarray analysis. Kun-Peng Zhu, et al. Int J Clin Exp Pathol. 2015;8(8):8754-8773. PMC4583851, F5
Pathway figure: The differentially expressed profiles
